Regulated entity: EZR
Type: protein
Organism: Homo sapiens
Identifier: P15311
Protein name: Ezrin

Curated causal relations that act on it:
- VPS11 (Vacuolar protein sorting-associated protein 11 homolog) up-regulates the activity of EZR by binding.
  Evidence (PMID 21148287; Homo sapiens, HeLa cell): The interaction between the full-length Vps11 and ezrin was confirmed by immunoprecipitation and GST-pull down. ERM proteins and the HOPS complex are required for the transition from early to late endosomes
- AKT (protein family: AKT1, AKT2, AKT3) up-regulates EZR by phosphorylation at Thr567 (QGRDKYKtLRQIRQG).
  Evidence (PMID 15531580; Homo sapiens): Purified akt directly phosphorylates recombinant ezrin at threonine 567 in vitro in an atp-dependent manner. ezrin activation after initiation of na+-glucose cotransport requires akt2 expression
- AKT2 (RAC-beta serine/threonine-protein kinase) up-regulates EZR by phosphorylation at Thr567 (QGRDKYKtLRQIRQG).
  Evidence (PMID 15531580; Homo sapiens): Purified akt directly phosphorylates recombinant ezrin at threonine 567 in vitro in an atp-dependent manner. ezrin activation after initiation of na+-glucose cotransport requires akt2 expression
- CDK5 (Cyclin-dependent kinase 5) up-regulates the activity of EZR by phosphorylation at Thr235 (YEKDDKLtPKIGFPW).
  Evidence (PMID 12769842; Homo sapiens, SAOS-2 cell): Increased ezrin expression and activation by CDK5 coincident with acquisition of the senescent phenotype.
- EGFR (Epidermal growth factor receptor) up-regulates EZR by phosphorylation at Tyr354 (LMLRLQDyEEKTKKA).
  Evidence (PMID 15647376; Homo sapiens, A-431 cell): Ezrin was initially identified as a substrate for tyrosine phosphorylation by egfr (bretscher, 1989) and phosphorylation of residues y145 and y353 were detected to high stoichiometry after egf treatment . Phosphorylation of ezrin at y353 has been delineated to signal survival during epithelial cell differentiation via the phosphatidylinositol 3-kinase (pi3k)/akt pathway.
- GRK2 (G protein-coupled receptor kinase 2) up-regulates EZR by phosphorylation at Thr567 (QGRDKYKtLRQIRQG).
  Evidence (PMID 15843435; Homo sapiens): Grk2 phosphorylates glutathione s-transferase (gst)-ezrin, but not an ezrin fusion protein lacking threonine 567 (t567), in vitro. These results suggest that t567, the regulatory phosphorylation site responsible for maintaining ezrin in its active conformation, represents the principle site of grk2-mediated phosphorylation.
- LRRK2 (Leucine-rich repeat serine/threonine-protein kinase 2) up-regulates the activity of EZR by phosphorylation.
  Evidence (PMID 17447891; Homo sapiens): LRRK2 also phosphorylated ezrin and radixin, which are related to moesin, at the residue equivalent to Thr558, as well as a peptide (LRRKtide: RLGRDKYKTLRQIRQ) encompassing Thr558.
- PRKCA (Protein kinase C alpha type) up-regulates EZR by phosphorylation at Thr567 (QGRDKYKtLRQIRQG).
  Evidence (PMID 15647376; Homo sapiens, A-431 cell): Phosphorylation of ezrin is required for both conformational activation and for signaling to downstream events. The activating c-terminal threonine phosphorylation on t567 was first described to be downstream of the rho pathway (matsui et al., 1998). Additional studies have implicated protein kinase c (pkc)  in the phosphorylation of ezrin t567.
- PRKCI (Protein kinase C iota type) up-regulates EZR by phosphorylation at Thr567 (QGRDKYKtLRQIRQG).
  Evidence (PMID 18270268; Homo sapiens, CACO-2 cell): Pkciota phosphorylated ezrin on t567 in vitro, and in sf9 cells that do not activate human ezrin. we conclude that, although other molecular mechanisms contribute to ezrin activation, apically localized phosphorylation by pkciota is essential for the activation and normal distribution of ezrin at the early stages of intestinal epithelial cell differentiation.
- RHOA (Transforming protein RhoA) up-regulates the activity of EZR by phosphorylation at Thr567 (QGRDKYKtLRQIRQG).
  Evidence (PMID 35267019; Homo sapiens, blood platelet): Rev-erbα interacted with OPHN-1, promoted RhoA activity and phosphorylation of ERM. etection of phosphorylated ezrin (Thr567)/radixin (Thr564)/moesin (Thr558)(p-ERM) in Rev-erbαfl/flCre− and Rev-erbαfl/flPF4Cre+ platelets using phospho-specific antibodies.
- ROCK1 (Rho-associated protein kinase 1) up-regulates EZR by phosphorylation at Thr567 (QGRDKYKtLRQIRQG).
  Evidence (PMID 19386264; Homo sapiens): Activation of ezrin is mediated by initial pip2 binding and subsequent phosphorylation of threonine 567. We performed an in vitro kinase assay with 80 selected kinases on an ezrin peptide containing the t567 phosphorylation site (figure 3a). In this screen, we identified the mst and rock kinases as the most potent kinases for the ezrin peptide
- SRC (Proto-oncogene tyrosine-protein kinase Src) up-regulates EZR by phosphorylation at Tyr146 (KEVHKSGyLSSERLI), Tyr478 (PPPPPPVyEPVSYHV).
  Evidence (PMID 15647376; Homo sapiens): N this study we have demonstrated that ezrin y145 is a direct target for phosphorylation by the tyrosine kinase src evidence from this study suggests that a positive feedback loop exists whereby src-mediated ezrin y145 phosphorylation sustains src activity._
  Evidence (PMID 22397367; Homo sapiens): Ezrin, a member of the erm family of proteins, is frequently over-expressed in human breast cancers, and is required for motility and invasion of epithelial cells. In particular, ezrin phosphorylation on y477 by src is specific to ezrin within the erm family, and is required for hgf-induced scattering of epithelial cells.
  Evidence (PMID 15623525; Homo sapiens): Src phosphorylates ezrin at tyrosine 477 and induces a phosphospecific association between ezrin and a kelch-repeat protein family member
- STK10 (Serine/threonine-protein kinase 10) up-regulates the activity of EZR by phosphorylation at Tyr565 (MRQGRDKyKTLRQIR).
  Evidence (PMID 28430576; Homo sapiens): Ezrin activation by LOK phosphorylation involves a PIP 2 -dependent wedge mechanism. The specificity of kinases depends on local peptide consensus sequences, which in the case of ezrin phosphorylation by LOK involves the hydrophobic residue Y565 positioned -2 residues from T567.
- STK26 (Serine/threonine-protein kinase 26) up-regulates EZR by phosphorylation at Thr567 (QGRDKYKtLRQIRQG).
  Evidence (PMID 19386264; Homo sapiens): Activation of ezrin is mediated by initial pip2 binding and subsequent phosphorylation of threonine 567. Mst4 phosphorylates the regulatory t567 residue of ezrin.
- SYK (Tyrosine-protein kinase SYK) up-regulates the activity of EZR by phosphorylation.
  Evidence (PMID 23703860; Homo sapiens): Phospho-SYK has also been shown to specifically activate ezrin upon CD81 engagement. We found that the activated SYK led to a time dependent phosphorylation of ezrin (pY354 and pThr567) and radixin (pThr564) (XREF_FIG).
- SIX1 (Homeobox protein SIX1) up-regulates the quantity of EZR by transcriptional regulation.
  Evidence (PMID 16488997; Homo sapiens): We now show that the gene encoding Ezrin is a direct transcriptional target of Six1.
- PTP4A3 (Protein tyrosine phosphatase type IVA 3) down-regulates the activity of EZR by dephosphorylation at Thr567 (QGRDKYKtLRQIRQG).
  Evidence (PMID 18078820; Homo sapiens, HCT-116 cell): Here we report the identification of Ezrin as a specific and direct cellular substrate of PRL-3. In HCT116 colon cancer cell line, Ezrin was identified among the cellular proteins whose phosphorylation level decreased upon ectopic over-expression of wtPRL-3 but not of catalytically inactive PRL-3 mutants. Although PRL-3 over-expression in HCT116 cells appeared to affect Ezrin phosphorylation status at both tyrosine residues and Thr567, suppression of the endogenous protein by RNA interference pointed to Ezrin-Thr567 as the residue primarily affected by PRL-3 action.
- EGFR (Epidermal growth factor receptor) acts, with unknown effect, on EZR by phosphorylation at Tyr146 (KEVHKSGyLSSERLI).
  Evidence (PMID 15647376; Homo sapiens, A-431 cell): Here we report the identification of the tyrosine phosphorylation sites in ezrin using bacterially expressed protein as a substrate for in vitro phosphorylation with the egf receptor. tyrosines 145 and 353 were identified as the sites of phosphorylation. but as of yet the role of ezrin phosphorylation at y145 is unknown.
- LCK (Tyrosine-protein kinase Lck) acts, with unknown effect, on EZR by phosphorylation at Tyr146 (KEVHKSGyLSSERLI).
  Evidence (PMID 12560083; in vitro): Lck phosphorylated ezrin in vitro, and the major phosphotyrosine was identified as Y145. Whether tyrosine phosphorylation of ezrin is an alternative mechanism to regulate dynamic changes of the actin cytoskeleton, as has been suggested in EGF-, PDGF- or HGF-treated epithelial cells, is still unclear. Alternatively, Lck-induced tyrosine phosphorylation of ezrin may be linked to its other functions, including participation in signaling pathways that control proliferation and apoptosis